NPHP3: pathway-derived functional interactions
Reactome functional interaction network. Organism: Homo sapiens.

NPHP3 is functionally linked, without direction, to [same complex, shared input] ARL3, UNC119B.